Atg13: innate immunity interactions
Curated in InnateDB. Organism: Mus musculus.

Complex of 3 interactors (physical association). coimmunoprecipitation, PMID 19258318
RB1CC1 interacts with Atg13 (physical association). anti tag coimmunoprecipitation, PMID 19258318
Rb1cc1 interacts with Atg13 (physical association). anti tag coimmunoprecipitation, embryonic fibroblast cell line, PMID 19258318
Ulk1 interacts with Atg13 (physical association). anti tag coimmunoprecipitation, embryonic fibroblast cell line, PMID 19258318